One subsystem of Pseudomonas aeruginosa PA14 (BioModels MODEL2205090001), a genome-scale metabolic model of Pseudomonas aeruginosa UCBPP-PA14: 11 reactions and 15 genes.
The model assigns no subsystems; reactions are grouped by the KEGG pathway of their KEGG reaction, so a group may be only a fragment of its pathway.

reaction | equation | compartment | EC | gene rule | PMID
L-alanine transaminase | 2-Oxoglutarate + L-Alanine <=> L-Glutamate + Pyruvate | cytosol | 2.6.1.2, 2.6.1.-, 2.6.1.66 | PA14_27500 or PA14_62400 | -
Aspartate transaminase | 2-Oxoglutarate + L-Aspartate <=> L-Glutamate + Oxaloacetate | cytosol | 2.6.1.1, 2.6.1.57, 2.6.1.84 | PA14_65770 or PA14_23500 or PA14_62480 | -
Phosphoenolpyruvate carboxykinase | ATP + Oxaloacetate => ADP + CO2 + Phosphoenolpyruvate | cytosol | 4.1.1.49 | PA14_68580 | -
Phosphoenolpyruvate carboxylase | CO2 + H2O + Phosphoenolpyruvate => H+ + Oxaloacetate + Phosphate | cytosol | 4.1.1.31 | PA14_16690 | -
Fructose-bisphosphate aldolase | D-Fructose 1,6-bisphosphate <=> Dihydroxyacetone phosphate + Glyceraldehyde 3-phosphate | cytosol | 4.1.2.13 | PA14_07230 | -
Triose-phosphate isomerase | Dihydroxyacetone phosphate <=> Glyceraldehyde 3-phosphate | cytosol | 5.3.1.1 | PA14_62830 | -
Glyceraldehyde-3-phosphate dehydrogenase | Glyceraldehyde 3-phosphate + Nicotinamide adenine dinucleotide + Phosphate <=> 3-Phospho-D-glyceroyl phosphate + H+ + Nicotinamide adenine dinucleotide - reduced | cytosol | 1.2.1.59, 1.2.1.12 | PA14_22890 or PA14_25250 | -
Phosphoglycerate kinase | 3-Phospho-D-glycerate + ATP <=> 3-Phospho-D-glyceroyl phosphate + ADP | cytosol | 2.7.2.3 | PA14_07190 | -
Ribulose 5-phosphate 3-epimerase | D-Ribulose 5-phosphate <=> D-Xylulose 5-phosphate | cytosol | 5.1.3.1 | PA14_07910 | -
Malic enzyme (NAD) | L-Malate + Nicotinamide adenine dinucleotide => CO2 + Nicotinamide adenine dinucleotide - reduced + Pyruvate | cytosol | 1.1.1.38, 1.1.1.39, 1.1.1.40 | PA14_19190 or PA14_66680 | -
Malic enzyme (NADP) | L-Malate + Nicotinamide adenine dinucleotide phosphate => CO2 + Nicotinamide adenine dinucleotide phosphate - reduced + Pyruvate | cytosol | 1.1.1.40 | PA14_66680 | -

Genes: PA14_27500, PA14_62400, PA14_65770, PA14_23500, PA14_62480, PA14_07230, PA14_22890, PA14_25250, PA14_07190, PA14_16690, PA14_68580, PA14_07910, PA14_62830, PA14_19190, PA14_66680

Subsystem: Carbon fixation in photosynthetic organisms